Transcription factor: Pbx4 (pre B cell leukemia homeobox 4)
Species: Mus musculus
Database: TRRUST v2
Content: regulatory links found by sentence-based text mining and checked by hand

Activated targets (1):
- Pgk2 (phosphoglycerate kinase 2): PMID 17875925
